SUV3 (SGD:S000005950)
GO-CAM causal activity model. Organism: Saccharomyces cerevisiae S288C.

Annotated activities:
- SUV3 has RNA helicase activity [direct assay: PMID 12426313]
- SUV3 acts in mitochondrial DNA replication [mutant phenotype: PMID 21911497]
- SUV3 acts in Group I intron splicing [genetic interaction: PMID 20064926]
- SUV3 acts in mitochondrial RNA catabolic process [mutant phenotype: PMID 12426313]
Other statements:
- SUV3 (contributes to exoribonuclease II activity) [direct assay: PMID 17658549]
- SUV3 (located in mitochondrion) [high throughput direct assay: PMID 14576278]
- SUV3 (part of mitochondrial degradosome) [direct assay: PMID 12426313]